Fam107a (MGI:MGI:3041256)
Organism: Mus musculus
Type: Gene Ontology causal activity model

Other statements:
- Fam107a (located in neuron projection (part of central nervous system)) [direct assay: PMID 20298674]
- Fam107a (located in neuron projection (part of peripheral nervous system)) [direct assay: PMID 20298674]
- Fam107a (located in neuron projection) [sequence orthology: GO_REF:0000008]